Organism: Moraxellaceae
Source: RegPrecise 3
Regulator type: Transcription factor
Regulation mode: repressor
Genomes: Psychrobacter arcticum 273-4 (1 genes); Acinetobacter sp. ADP1 (2 genes); Psychrobacter sp. PRwf-1 (3 genes); Acinetobacter baumannii AB0057 (3 genes)
Most common sites: TCCCGCTATATTGTGT, ACGCTATATGTAGTGC, TTCCCGTATCTTGTGC, CCACTAAGTCTTGTGT, ACCCCATATATTGTGT, ACACTATATATTGGGG

Regulated gene orthologs, most conserved first:
- nrdA (Ribonucleotide reductase of class Ia (aerobic), alpha subunit (EC 1.17.4.1)): 3 of 4 genomes (Psyc_1263, ACIAD0724, AB57_0794)
- nrdB (Ribonucleotide reductase of class Ia (aerobic), beta subunit (EC 1.17.4.1)): 3 of 4 genomes (ACIAD0722, PsycPRwf_1578, AB57_0792)
- yfaE (Ferredoxin): 1 of 4 genomes (PsycPRwf_1579)

Regulog: NrdR - Moraxellaceae
Biological process: Deoxyribonucleotide biosynthesis
Effector: Deoxyribonucleotides
Regulator family: NrdR
